Aflatoxin biosynthesis in Corynebacterium striatum
Subsystem of iCstr1115FB23 (BioModels MODEL2304270002), a genome-scale metabolic model of Corynebacterium striatum. It holds 1 reaction and 2 genes.

1. Acetyl-CoA carboxylase (ACCOAC), EC 6.4.1.2
   Acetyl-CoA + ATP + Bicarbonate => ADP + H+ + Malonyl CoA + Phosphate  (default)
   Genes: I6I72_RS04030 [I6I72_04030] or I6I72_RS03790 [I6I72_03790]
   Rhea 11308, 11309; KEGG R00742; MetaNetX MNXR95219